bone morphogenetic protein receptor type 2
Class: catalytic receptor
Family: Type II receptor serine/threonine kinases
Genes: human BMPR2; mouse Bmpr2; rat Bmpr2

Ligands:
- Approved drug: deucravacitinib (inhibitor, inhibition; pIC50 6.7; human; PMID 31318208)
- compound 13a [PMID: 23639540] (inhibitor, inhibition, non-selective; pIC50 7.8; human; PMID 23639540)